Relations of Homo sapiens MAST1 in Comparative Toxicogenomics Database, through Pathway Commons
Pathway Commons computed the links between genes from records about chemicals. Many just mean that two genes share a chemical or a treatment in the cited papers.

MAST1 has its state changed by ABCB1 [PMID 25728017, 28903495]; ALAD [PMID 16341691, 19515364, 20510440, 28903495, 30025905, 30081045]; ALDH2 [PMID 28212632, 28903495]; BACH1 [PMID 28903495, 36096218]; GCLM [PMID 25728017, 28903495]; GSTT1 [PMID 25728017, 28903495]; HECTD4 [PMID 28212632, 28903495]; MT2A [PMID 22005883, 28903495]; MYL2 [PMID 28212632, 28903495]; SLC11A2 [PMID 25483413, 28903495]; SLC4A7 [PMID 17687451, 28903495]; STIM1 [PMID 24953315, 28903495]; TRPC1 [PMID 24953315, 28903495]; VDR [PMID 19515364, 20692022, 23433214, 28903495].
MAST1 is affected by 2-methylcholine [PMID 21179406]; Arsenic [PMID 25304211]; FR900359 [PMID 37730182]; Resveratrol [PMID 23557933]; aldehyde [PMID 25014914]; aristolochic acid A [PMID 33212167]; benzo[a]pyrene [PMID 27901495, 32234424]; butanal [PMID 26079696]; cyclosporin A [PMID 22147139]; gold molecular entity [PMID 34973136]; lead(0) [PMID 28903495]; niclosamide [PMID 36318118]; paracetamol [PMID 26690555]; pentanal [PMID 26079696]; propanal [PMID 26079696]; sunitinib [PMID 31533062]; titanium dioxide [PMID 34973136]; urethane [PMID 28818685]; valproic acid [PMID 23527032, 29154799].